EC 1.2.1.24: succinate-semialdehyde dehydrogenase (NAD+) (BRENDA) (part 2 of 4)
Reaction: succinate semialdehyde + NAD+ + H2O = succinate + NADH + 2 H+

Substrates and products (continued):
- succinate semialdehyde + NAD+ + H2O -> succinate + NADH + H+; Rattus norvegicus, Arabidopsis sp., Homo sapiens, Escherichia coli, Escherichia coli BW25113, Mus musculus [Nguyen 2003, Murphy 2003, Bouche 2003, Marchitti 2007, Fuhrer 2007, Sauer 2007, Swenby 2009]
- succinate semialdehyde + NAD+ + H2O -> succinate + NADH + H+ (100% activity with succinate semialdehyde); Rhipicephalus microplus, Mus musculus [Rothacker 2008c]
- succinate semialdehyde + NAD+ + H2O <=> succinate + NADH + H+; Ctenocephalides felis, Lucilia cuprina [Rothacker 2008b]
- succinate semialdehyde + NAD+ + H2O => succinate + NADH; Triticum turgidum subsp. durum, Homo sapiens [Galleschi 1983, Blasi 2002]
- succinate semialdehyde + NAD+ + H2O => succinate + NADH (reverse reaction proceeds at 1/1230 of the rate of the forward eaction); Rattus norvegicus [Cash 1977]
- succinate semialdehyde + NAD+ -> succinate + NADH + H+; Bos taurus [Lee 2004]
- succinate semialdehyde + NADP+ + H2O -> succinate + NADPH (20% of the activity with NAD+); Homo sapiens [Cash 1978]
- succinate semialdehyde + NADP+ + H2O -> succinate + NADPH (activity with NAD+ is 10times higher than with NADP+); Klebsiella pneumoniae, Klebsiella pneumoniae M5a1 [Ferrer 1988]
- succinate semialdehyde + NADP+ + H2O -> succinate + NADPH (activity with NAD+ is about 7fold higher than activity with NADP+); Triticum turgidum subsp. durum [Galleschi 1978]
- succinate semialdehyde + NADP+ + H2O -> succinate + NADPH (reaction with NADP+ is 13% of the activity with NAD+); Rattus norvegicus [Cash 1977]
- succinate semialdehyde + NADP+ + H2O -> succinate + NADPH (reduction rate is only a few percent of that of NAD+); Hordeum vulgare subsp. vulgare [Yamaura 1988]
- succinate semialdehyde + NADP+ + H2O -> succinate + NADPH + H+; Escherichia coli, Escherichia coli BW25113 [Fuhrer 2007]
- succinate semialdehyde + NADP+ + H2O -> succinate + NADPH + H+ (NAD+ is the more efficient coenzyme compared to NADP+, but the preference is not exclusive); Mus musculus [Rothacker 2008c]
- succinate semialdehyde + NADP+ + H2O => succinate + NADPH (activity with NAD+ is about 7fold higher than activity with NADP+); Triticum turgidum subsp. durum [Galleschi 1983]
- trans-2-hexenal + NAD+ + H2O -> trans-2-hexenoate + NADH + H+; Rattus norvegicus [Murphy 2003]

Cofactors:
- human SSADH is active in the reduced state but not in the oxidized state because of disulfide bonding between Cys340 and Cys342 residues. Oxidation induces a large conformational change in the dynamic catalytic loop that consists of 11 residues, including the two cysteines that connect helix alpha8 and strand beta13. As a result, the loop blocks both substrate succinate semialdehyde and cofactor NAD+ binding; Homo sapiens [Tamazian 2015]
- no activity with NADP+; Rhipicephalus microplus, Aspergillus niger [Rothacker 2008c, Kumar 2015]
- 3-acetylpyridine adenine dinucleotide; Rattus norvegicus [Rivett 1981]
- 3-acetylpyridine adenine dinucleotide (reduced at nearly the same rate as NAD+); Platyrrhini [Albers 1961]
- deamino-NAD+ (reduced at nearly the same rate as NAD+); Platyrrhini [Albers 1961]
- NAD+; Klebsiella aerogenes, Euglena gracilis, Bos taurus, Solanum tuberosum, Hordeum vulgare subsp. vulgare, Homo sapiens, Klebsiella pneumoniae, Escherichia coli, Micrococcus luteus, Sus scrofa, Triticum turgidum subsp. durum, Rattus norvegicus, Pseudomonas sp., Aspergillus niger, Platyrrhini, Lumbricus rubellus, Arabidopsis sp., Drosophila melanogaster, Ctenocephalides felis, Lucilia cuprina, Mus musculus, Rhipicephalus microplus, Arabidopsis thaliana [Friedrich 1979, Tokunaga 1976, Choi 2001, Satya Narayan 1989, Yamaura 1988, Ryzlak 1988, Ferrer 1988, Marek 1988, Sims 1986, Hearl 1984, Galleschi 1983, Rivett 1981, Donnelly 1981, Blaner 1980, Lai 1979, Blaner 1979, Galleschi 1978, Cash 1978, Cash 1977, Callewaert 1973, Rosemblatt 1973, Kumar 1998, Albers 1961, Koh 1994, Chambliss 1995a]
- NAD+; further papers [Busch 1999, Chambliss 1995b, Nguyen 2003, Lee 2004, Murphy 2003, Blasi 2002, Bouche 2003, Leone 2007, Rothacker 2008a, Rothacker 2008b, Fuhrer 2007, Jansen 2008, Swenby 2009, Malaspina 2009, Pearl 2009a, Rothacker 2008c, Ludewig 2008, Langendorf 2010, Kim 2011, Puettmann 2013, Tamazian 2015, Hujber 2018, Brown 2019]
- NAD+ (NAD+ is the more efficient coenzyme compared to NADP+, but the preference is not exclusive); Mus musculus [Rothacker 2008c]
- NAD+ (absolutely specific for); Aspergillus niger [Kumar 2015]
- NAD+ (no activity in presence of NADP+); Saccharolobus solfataricus [Esser 2013]
- NAD+ (required); Homo sapiens [Marchitti 2007]
- NADP+; Ctenocephalides felis, Lucilia cuprina, Escherichia coli, Escherichia coli K-12 [Rothacker 2008b, Fuhrer 2007, Cozzani 1980]
- NADP+ (activity with NAD+ is 10times higher than with NADP+); Klebsiella pneumoniae [Ferrer 1988]
- NADP+ (cofactor); Hordeum vulgare subsp. vulgare, Klebsiella pneumoniae, Triticum turgidum subsp. durum, Homo sapiens [Yamaura 1988, Ferrer 1988, Galleschi 1978, Cash 1978]
- NADP+ (is also accepted as coenzyme substrate but leads to 7fold lower reaction rates compared to NAD+ at saturating succinate semialdehyde concentrations); Drosophila melanogaster [Rothacker 2008a]
- NADP+ (reduction rate is only a few percent of that of NAD+); Hordeum vulgare subsp. vulgare [Yamaura 1988]

Metals and ions:
- K+ (5 mM, 84% activation); Euglena gracilis [Tokunaga 1976]

Activators (+):
- gene yneI is responsible for NAD+/NADP+-SSADH activity. The gene is induced by succinate semialdehyde; Escherichia coli [Fuhrer 2007]
- 2-mercaptoethanol (activates); Solanum tuberosum [Satya Narayan 1989]
- 2-mercaptoethanol (loss of about 50% of original acitivity after exhaustive dialysis, renaturation in presence of 2-mercaptoethanol); Escherichia coli K-12 [Cozzani 1980]
- 2-mercaptoethanol (requirement of sulfhydryl protective reagent, maximal activity with 10 mM to 0.1 M dithiothreitol or mercaptoethanol); Pseudomonas sp. [Callewaert 1973]
- 2-mercaptoethanol (strongly dependent on presence of); Triticum turgidum subsp. durum [Galleschi 1978]
- dithiothreitol (1 mM, 17% activation); Euglena gracilis [Tokunaga 1976]
- dithiothreitol (activates); Solanum tuberosum [Satya Narayan 1989]
- dithiothreitol (requirement of sulfhydryl protective reagent, maximal activity with 10 mM to 0.1 M dithiothreitol or mercaptoethanol); Pseudomonas sp. [Callewaert 1973]
- glutathione (activates); Solanum tuberosum [Satya Narayan 1989]
- L-Cys (activates); Solanum tuberosum [Satya Narayan 1989]
- sodium lauryl sulfate (low concentrations activate to a small extent); Platyrrhini [Albers 1961]

Inhibitors (-):
- no inhibition by 0.1 mM trans-2-hexenal and 0.1 mM crotonaldehyde; Rattus norvegicus [Nguyen 2003]
- no product inhibition by succinate; Aspergillus niger [Kumar 2015]
- 2-oxoglutaric semialdehyde (substrate inhibition); Saccharolobus solfataricus [Esser 2013]
- 4-dimethylaminoazobenzene-4-iodoacetamide (time-dependent loss of activity, pseudo first-order kinetics. The inhibitor binds to a cysteine residue or near its active site. Inactivation is prevented by preincubation with succinate semialdehyde, but not by preincubation with coenzyme NAD+); Bos taurus [Lee 2004]
- 4-hydroxy-trans-2-nonenal (IC50: 0.11 mM); Rattus norvegicus [Nguyen 2003]
- 4-hydroxybenzaldehyde; Solanum tuberosum, Rattus norvegicus, Sus scrofa, Homo sapiens, Platyrrhini [Satya Narayan 1989, Rivett 1981, Blaner 1979, Cash 1978, Cash 1977, Albers 1961]
- 4-hydroxybenzaldehyde (10 mM, 82% inhibition); Arabidopsis sp. [Busch 1999]
- 4-hydroxybenzaldehyde (linear dead-end inhibition, competitive versus succinate semialdehyde, uncompetitive versus NAD+); Aspergillus niger [Kumar 2015]
- 4-hydroxybenzaldehyde (more than 95% inhibition at 0.05 mM); Mus musculus, Rhipicephalus microplus [Rothacker 2008c]
- 4-methoxybenzaldehyde; Mus musculus, Rhipicephalus microplus [Rothacker 2008c]
- 4-tolualdehyde; Mus musculus, Rhipicephalus microplus [Rothacker 2008c]
- 5,5'-dithiobis(2-nitrobenzoic acid); Hordeum vulgare subsp. vulgare, Lumbricus rubellus [Yamaura 1988, Koh 1994]
- 5,5'-dithiobis(2-nitrobenzoic acid) (0.01 mM, 66% residual activity); Euglena gracilis [Tokunaga 1976]
- acetaldehyde (1 mM, 40% inhibition); Solanum tuberosum [Satya Narayan 1989]
- acetaldehyde (above 1 mM); Rattus norvegicus [Rivett 1981]
- acrolein (irreversible, noncompetitive, IC50: 0.015 mM); Rattus norvegicus [Nguyen 2003]
- ADP; Rattus norvegicus, Arabidopsis sp. [Cash 1977, Busch 1999]
- AMP; Homo sapiens, Rattus norvegicus, Arabidopsis sp. [Cash 1978, Cash 1977, Busch 1999]
- AMP (1 mM, 17% inhibition); Solanum tuberosum [Satya Narayan 1989]
- AMP (5'-AMP); Rattus norvegicus [Rivett 1981]
- AMP (dead-end inhibition, AMP competes with NAD+); Aspergillus niger [Kumar 2015]
- arsenite; Solanum tuberosum, Platyrrhini [Satya Narayan 1989, Albers 1961]
- ATP; Rattus norvegicus, Arabidopsis sp. [Cash 1977, Busch 1999]
- benzaldehyde; Rattus norvegicus [Cash 1977]
- Ca2+; Euglena gracilis [Tokunaga 1976]
- Cd2+; Solanum tuberosum [Satya Narayan 1989]
- Chloral hydrate; Rattus norvegicus [Cash 1977]
- Cu2+; Solanum tuberosum, Hordeum vulgare subsp. vulgare [Satya Narayan 1989, Yamaura 1988]
- Disulfiram; Homo sapiens, Lumbricus rubellus [Ryzlak 1988, Koh 1994]
- Disulfiram (0.01 mM); Homo sapiens [Marchitti 2007]
- Dithionitrobenzoate; Solanum tuberosum [Satya Narayan 1989]
- Fe3+; Hordeum vulgare subsp. vulgare [Yamaura 1988]
- glyoxylate (1 mM, 33% inhibition); Solanum tuberosum [Satya Narayan 1989]
- Hg2+; Solanum tuberosum, Hordeum vulgare subsp. vulgare [Satya Narayan 1989, Yamaura 1988]
- iodoacetamide; Rattus norvegicus [Cash 1977]
- m-hydroxybenzaldehyde; Sus scrofa, Platyrrhini [Blaner 1979, Albers 1961]
- Mg2+; Euglena gracilis [Tokunaga 1976]
- Mn2+; Euglena gracilis [Tokunaga 1976]
- N-ethylmaleimide (0.1 mM, complete loss of activity); Euglena gracilis [Tokunaga 1976]
- N-formylglycine; Aspergillus niger [Kumar 2015]
- N-formylglycine (4 mM, 40% inhibition, reversible, competitive with respect to succinate semialdehyde, uncompetitive with respect to NAD+); Aspergillus niger [Kumar 1998]
- NAD+; Aspergillus niger [Kumar 2015]
- NAD+ (substrate inhibition); Saccharolobus solfataricus [Esser 2013]
- NADH; Solanum tuberosum [Satya Narayan 1989]
- NADH (NADH is a strong competitive inhibitor with respect to NAD+ and behaves as a non-competitive inhibitor with respect to succinate semialdehyde); Homo sapiens [Kang 2005]
- NADH (competitive with NAD+); Sus scrofa [Blaner 1980]
- NADH (competitive with respect to NAD+); Arabidopsis sp. [Busch 1999]
- NADH (competitive with respect to NAD+; mixed with respect to succinate semialdehyde); Rattus norvegicus [Rivett 1981]
- NADH (product inhibition, competitive versus NAD+, uncompetitive versus succinate semialdehyde); Aspergillus niger [Kumar 2015]
- NEM; Solanum tuberosum, Platyrrhini [Satya Narayan 1989, Albers 1961]
- Ni2+; Euglena gracilis [Tokunaga 1976]
- o-phthalaldehyde (binding of 10 mol per mol of enzyme results in irreversible loss of activity); Sus scrofa [Blaner 1979]
- p-bromobenzaldehyde (1 mM, 38% inhibition); Rattus norvegicus [Cash 1977]
- p-chlorobenzaldehyde (1 mM, 38% inhibition); Rattus norvegicus [Cash 1977]
- p-chloromercuriphenyl sulfonate; Platyrrhini [Albers 1961]
- p-ethoxybenzaldehyde (1 mM, 19% inhibition); Rattus norvegicus [Cash 1977]
- p-ethylbenzaldehyde (1 mM, 51% inhibition); Rattus norvegicus [Cash 1977]
- p-fluorobenzaldehyde (1 mM, 19% inhibition); Rattus norvegicus [Cash 1977]
- p-hydroxymercuribenzoate; Solanum tuberosum [Satya Narayan 1989]
- p-iodobenzaldehyde (1 mM, 52% inhibition); Rattus norvegicus [Cash 1977]
- p-isopropylbenzaldehyde (1 mM, 19% inhibition); Rattus norvegicus [Cash 1977]
- p-Methoxybenzaldehyde (1 mM, 19% inhibition); Rattus norvegicus [Cash 1977]
- p-methylbenzaldehyde (1 mM, 64% inhibition); Rattus norvegicus [Cash 1977]
- p-nitrobenzaldehyde (1 mM, 20% inhibition); Rattus norvegicus [Cash 1977]
- Pb2+; Hordeum vulgare subsp. vulgare [Yamaura 1988]
- PCMB; Hordeum vulgare subsp. vulgare [Yamaura 1988]
- pyridoxal 5'-phosphate (10 mM, 25% inhibition); Arabidopsis sp. [Busch 1999]
- pyridoxal 5'-phosphate (NAD+ protects); Sus scrofa [Blaner 1979]
- pyridoxal 5'-phosphate (catalytic function is modulated by binding of pyridoxal-5'-phosphate to specific Lys347 residue at or near the coenzyme-binding site of the protein, NAD+ protects from inactivation); Bos taurus [Choi 2001]
- succinate semialdehyde; Sus scrofa, Rattus norvegicus [Blaner 1980, Cash 1977]
- succinate semialdehyde (inhibition by the succinate semialdehyde substrate is starting already at a concentration as low as 0.02 mM); Ctenocephalides felis, Lucilia cuprina [Rothacker 2008b]
- succinate semialdehyde (substrate inhibition); Saccharolobus solfataricus [Esser 2013]
- succinate semialdehyde (substrate inhibition above 0.02 mM); Platyrrhini [Albers 1961]
- succinate semialdehyde (substrate inhibition above 2 mM); Euglena gracilis [Tokunaga 1976]
- succinate semialdehyde (substrate inhibition, uncompetitive versus NAD+); Aspergillus niger [Kumar 2015]
- succinate semialdehyde (substrate inhibition, uncompetitive with respect to NAD+); Rattus norvegicus [Rivett 1981]
- succinate semialdehyde (the enzyme loses more than 80% of its enzymatic potential at 0.5 mM and shows 8% residual activity at 3 mM succinate semialdehyde); Mus musculus, Rhipicephalus microplus [Rothacker 2008c]
- Valeraldehyde; Rattus norvegicus [Cash 1977]
- Zn2+; Solanum tuberosum, Hordeum vulgare subsp. vulgare [Satya Narayan 1989, Yamaura 1988]
- Zn2+ (1 mM, 43% inhibition); Euglena gracilis [Tokunaga 1976]

Ki:
- inhibition kinetics; Aspergillus niger [Kumar 2015]
- 0.1 mM for NADH (succinate semialdehyde as varied substrate); Homo sapiens [Kang 2005]
- 0.128 mM for NADH (NAD+ as varied substrate); Homo sapiens [Kang 2005]
- 0.44 mM for NADH (pH 9.0, 37°C, versus succinate semmialdehyde); Aspergillus niger [Kumar 2015]
- 0.55 mM for NADH (pH 9.0, 37°C, versus NAD+); Aspergillus niger [Kumar 2015]
- 2.3 mM for NAD+ (pH 9.0, 37°C); Aspergillus niger [Kumar 2015]
- 22.95 mM for AMP (pH 9.0, 37°C, versus NAD+); Aspergillus niger [Kumar 2015]
- 3.37 mM for 4-hydroxybenzaldehyde (pH 9.0, 37°C, versus succinate semmialdehyde); Aspergillus niger [Kumar 2015]
- 3.9 mM for 4-hydroxybenzaldehyde (pH 9.0, 37°C, versus NAD+); Aspergillus niger [Kumar 2015]
- 31.76 mM for AMP (pH 9.0, 37°C, versus succinate semmialdehyde); Aspergillus niger [Kumar 2015]

IC50:
- 0.015 mM for acrolein (irreversible, noncompetitive, IC50: 0.015 mM); Rattus norvegicus [Nguyen 2003]
- 0.1 mM for 4-methoxybenzaldehyde; Rhipicephalus microplus [Rothacker 2008c]
- 0.1 mM for 4-tolualdehyde; Rhipicephalus microplus [Rothacker 2008c]
- 0.11 mM for 4-hydroxy-trans-2-nonenal (IC50: 0.11 mM); Rattus norvegicus [Nguyen 2003]
- 1 mM for 4-tolualdehyde; Mus musculus [Rothacker 2008c]
- 2 mM for 4-methoxybenzaldehyde; Mus musculus [Rothacker 2008c]

KM:
- kinetics and kinetic mechanism, overview; Aspergillus niger [Kumar 2015]
- 0.0007-0.002 mM for succinate semialdehyde; Homo sapiens [Ryzlak 1988]
- 0.001 mM for succinate semialdehyde; Lumbricus rubellus, Ctenocephalides felis [Koh 1994, Rothacker 2008b]
- 0.001 mM for succinate semialdehyde (pH and temperature not specified in the publication); Homo sapiens [Kim 2011]
- 0.00247 mM for succinate semialdehyde (in 100 mM Na2HPO4/NaH2PO4 buffer, 1 mM dithiothreitol, at pH 8.5 and 22°C); Mus musculus [Rothacker 2008c]
- 0.0025 mM for NAD+; Rattus norvegicus [Rivett 1981]
- 0.00256 mM for succinate semialdehyde (in 100 mM Na2HPO4/NaH2PO4 buffer, 1 mM dithiothreitol, at pH 8.5 and 22°C); Rhipicephalus microplus [Rothacker 2008c]
- 0.0027 mM for succinate semialdehyde; Lucilia cuprina [Rothacker 2008b]
- 0.0027-0.0029 mM for succinate semialdehyde; Rattus norvegicus [Rivett 1981]
- 0.003 mM for succinate semialdehyde (pH and temperature not specified in the publication); Mus musculus [Kim 2011]
- 0.0034 mM for Glutaric semialdehyde; Sus scrofa [Blaner 1980]
- 0.0035 mM for succinate semialdehyde (recombinant enzyme); Rattus norvegicus [Murphy 2003]
- 0.0039 mM for succinate semialdehyde; Rattus norvegicus [Nguyen 2003]
- 0.0046 mM for succinate semialdehyde; Solanum tuberosum [Satya Narayan 1989]
- 0.0047 mM for succinate semialdehyde; Drosophila melanogaster [Rothacker 2008a]
- 0.0074 mM for succinate semialdehyde; Triticum turgidum subsp. durum [Galleschi 1978]
- 0.01053 mM for succinate semialdehyde; Triticum turgidum subsp. durum [Galleschi 1983]
- 0.0109 mM for succinate semialdehyde (mutant enzyme R166K, at 37°C, in 40 mM sodium phosphate, pH 7.4); Rattus norvegicus [Swenby 2009]
- 0.011 mM for alpha-Ketoglutaric semialdehyde (1 mM EDTA, 1 mM 2-mercaptoethanol, 66.7 mM potassium phosphate pH 7.2, 1.5 mM NAD+. 25°C); Azospirillum brasilense [Watanabe 2006]
- 0.0121 mM for 4-carboxybenzaldehyde; Ctenocephalides felis [Rothacker 2008b]
- 0.013 mM for succinate semialdehyde (wild type enzyme, at 37°C, in 40 mM sodium phosphate, pH 7.4); Rattus norvegicus [Swenby 2009]
- 0.015 mM for succinate semialdehyde; Sus scrofa [Blaner 1980]
- 0.0151 mM for 4-carboxybenzaldehyde (in 100 mM Na2HPO4/NaH2PO4 buffer, 1 mM dithiothreitol, at pH 8.5 and 22°C); Mus musculus [Rothacker 2008c]
- 0.0159 mM for alpha-Ketoglutaric semialdehyde (1 mM EDTA, 1 mM 2-mercaptoethanol, 66.7 mM potassium phosphate pH 7.2, 1.5 mM NADP+. 25°C); Azospirillum brasilense [Watanabe 2006]
- 0.0159 mM for succinate semialdehyde; Hordeum vulgare subsp. vulgare [Yamaura 1988]
- 0.0163 mM for Glutaraldehyde (1 mM EDTA, 1 mM 2-mercaptoethanol, 66.7 mM potassium phosphate pH 7.2, 1.5 mM NAD+. 25°C); Azospirillum brasilense [Watanabe 2006]
- 0.017 mM for 3-carboxybenzaldehyde; Ctenocephalides felis [Rothacker 2008b]
- 0.019 mM for benzaldehyde; Lumbricus rubellus [Koh 1994]
- 0.02 mM for NAD+; Rattus norvegicus [Cash 1977]
- 0.021 mM for NAD+ (wild type enzyme, at 37°C, in 40 mM sodium phosphate, pH 7.4); Rattus norvegicus [Swenby 2009]
- 0.025 mM for pentanal; Ctenocephalides felis [Rothacker 2008b]
- 0.0253 mM for n-hexanal (in 100 mM Na2HPO4/NaH2PO4 buffer, 1 mM dithiothreitol, at pH 8.5 and 22°C); Mus musculus [Rothacker 2008c]
- 0.028 mM for succinate semialdehyde (pH 9.0 37°C); Aspergillus niger [Kumar 2015]
- 0.0287 mM for n-Pentanal (in 100 mM Na2HPO4/NaH2PO4 buffer, 1 mM dithiothreitol, at pH 8.5 and 22°C); Mus musculus [Rothacker 2008c]
- 0.03 mM for NAD+; Rattus norvegicus [Rivett 1981]
- 0.03 mM for succinate semialdehyde (pH 6.5, 70°C, cofactor NAD+); Saccharolobus solfataricus [Esser 2013]
- 0.031 mM for NAD+; Solanum tuberosum [Satya Narayan 1989]
- 0.0312 mM for 4-carboxybenzaldehyde (in 100 mM Na2HPO4/NaH2PO4 buffer, 1 mM dithiothreitol, at pH 8.5 and 22°C); Rhipicephalus microplus [Rothacker 2008c]
- 0.033 mM for p-nitrobenzaldehyde; Lumbricus rubellus [Koh 1994]
- 0.0331 mM for 3-carboxybenzaldehyde (in 100 mM Na2HPO4/NaH2PO4 buffer, 1 mM dithiothreitol, at pH 8.5 and 22°C); Mus musculus [Rothacker 2008c]
- 0.035 mM for NAD+ (mutant enzyme R166E, at 37°C, in 40 mM sodium phosphate, pH 7.4); Rattus norvegicus [Swenby 2009]
- 0.038 mM for NAD+ (pH 9.0, 37°C); Escherichia coli K-12 [Cozzani 1980]
- 0.0385 mM for succinate semialdehyde (1 mM EDTA, 1 mM 2-mercaptoethanol, 66.7 mM potassium phosphate pH 7.2, 1.5 mM NAD+. 25°C); Azospirillum brasilense [Watanabe 2006]
- 0.04 mM for NAD+; Homo sapiens [Ryzlak 1988]
- 0.04 mM for NAD+ (pH and temperature not specified in the publication); Homo sapiens [Kim 2011]
- 0.0433 mM for NAD+ (in 100 mM Na2HPO4/NaH2PO4 buffer, 1 mM dithiothreitol, at pH 8.5 and 22°C); Rhipicephalus microplus [Rothacker 2008c]
- 0.044 mM for NAD+ (mutant enzyme R166A, at 37°C, in 40 mM sodium phosphate, pH 7.4); Rattus norvegicus [Swenby 2009]
- 0.047 mM for succinate semialdehyde (pH 9.0, 37°C); Escherichia coli K-12 [Cozzani 1980]
- 0.05 mM for 3-acetylpyridine adenine dinucleotide; Rattus norvegicus [Rivett 1981]
- 0.0502 mM for 3-Nitrobenzaldehyde (in 100 mM Na2HPO4/NaH2PO4 buffer, 1 mM dithiothreitol, at pH 8.5 and 22°C); Rhipicephalus microplus [Rothacker 2008c]
- 0.0503 mM for 4-hydroxy-trans-2-nonenal (recombinant enzyme); Rattus norvegicus [Murphy 2003]
- 0.051 mM for n-hexanal; Drosophila melanogaster [Rothacker 2008a]
- 0.0514 mM for n-octanal (in 100 mM Na2HPO4/NaH2PO4 buffer, 1 mM dithiothreitol, at pH 8.5 and 22°C); Rhipicephalus microplus [Rothacker 2008c]
- 0.057 mM for n-Pentanal; Drosophila melanogaster [Rothacker 2008a]
- 0.0589 mM for trans-2-hexenal (recombinant enzyme); Rattus norvegicus [Murphy 2003]
- 0.061 mM for n-Butanal (in 100 mM Na2HPO4/NaH2PO4 buffer, 1 mM dithiothreitol, at pH 8.5 and 22°C); Mus musculus [Rothacker 2008c]
- 0.061 mM for NAD+; Lumbricus rubellus [Koh 1994]
- 0.063 mM for NAD+ (mutant enzyme R166H, at 37°C, in 40 mM sodium phosphate, pH 7.4); Rattus norvegicus [Swenby 2009]
- 0.0667 mM for NAD+; Triticum turgidum subsp. durum [Galleschi 1983]
- 0.071 mM for NAD+ (pH 8.3, 35°C); Euglena gracilis [Tokunaga 1976]
- 0.076 mM for NAD+; Ctenocephalides felis [Rothacker 2008b]
- 0.0776 mM for 4-carboxybenzaldehyde; Lucilia cuprina [Rothacker 2008b]
- 0.081 mM for NAD+ (mutant enzyme R166K, at 37°C, in 40 mM sodium phosphate, pH 7.4); Rattus norvegicus [Swenby 2009]
- 0.0827 mM for pentanal; Lucilia cuprina [Rothacker 2008b]
- 0.0909 mM for NAD+; Drosophila melanogaster [Rothacker 2008a]
- 0.096 mM for n-Pentanal (in 100 mM Na2HPO4/NaH2PO4 buffer, 1 mM dithiothreitol, at pH 8.5 and 22°C); Rhipicephalus microplus [Rothacker 2008c]
- 0.1 mM for succinate semialdehyde; Rattus norvegicus [Cash 1977]
- 0.1035 mM for 3-(methoxycarbonyl)benzoate (in 100 mM Na2HPO4/NaH2PO4 buffer, 1 mM dithiothreitol, at pH 8.5 and 22°C); Rhipicephalus microplus [Rothacker 2008c]
- 0.105 mM for Butanal; Ctenocephalides felis [Rothacker 2008b]
- 0.106 mM for n-Butanal; Drosophila melanogaster [Rothacker 2008a]
- 0.107 mM for n-hexanal (in 100 mM Na2HPO4/NaH2PO4 buffer, 1 mM dithiothreitol, at pH 8.5 and 22°C); Rhipicephalus microplus [Rothacker 2008c]
- 0.112 mM for 3-carboxybenzaldehyde; Lucilia cuprina [Rothacker 2008b]
- 0.115 mM for 4-carboxybenzaldehyde (in 100 mM Na2HPO4/NaH2PO4 buffer, 1 mM dithiothreitol, at pH 8.5 and 22°C); Mus musculus [Rothacker 2008c]
- 0.13 mM for NAD+; Arabidopsis sp. [Busch 1999]
- 0.137 mM for n-octanal (in 100 mM Na2HPO4/NaH2PO4 buffer, 1 mM dithiothreitol, at pH 8.5 and 22°C); Mus musculus [Rothacker 2008c]
- 0.1418 mM for 3-carboxybenzaldehyde (in 100 mM Na2HPO4/NaH2PO4 buffer, 1 mM dithiothreitol, at pH 8.5 and 22°C); Rhipicephalus microplus [Rothacker 2008c]
- 0.156 mM for 4-nitrobenzaldehyde (in 100 mM Na2HPO4/NaH2PO4 buffer, 1 mM dithiothreitol, at pH 8.5 and 22°C); Mus musculus [Rothacker 2008c]
- 0.16 mM for succinate semialdehyde (pH 8.3, 35°C); Euglena gracilis [Tokunaga 1976]
- 0.1612 mM for 4-nitrobenzaldehyde (in 100 mM Na2HPO4/NaH2PO4 buffer, 1 mM dithiothreitol, at pH 8.5 and 22°C); Rhipicephalus microplus [Rothacker 2008c]
- 0.166 mM for NAD+; Hordeum vulgare subsp. vulgare [Yamaura 1988]
- 0.1668 mM for 4-carboxybenzaldehyde (in 100 mM Na2HPO4/NaH2PO4 buffer, 1 mM dithiothreitol, at pH 8.5 and 22°C); Rhipicephalus microplus [Rothacker 2008c]
- 0.167 mM for benzaldehyde (in 100 mM Na2HPO4/NaH2PO4 buffer, 1 mM dithiothreitol, at pH 8.5 and 22°C); Rhipicephalus microplus [Rothacker 2008c]
- 0.2 mM for NAD+; Triticum turgidum subsp. durum [Galleschi 1978]
- 0.218 mM for methyl 3-formylbenzoate (in 100 mM Na2HPO4/NaH2PO4 buffer, 1 mM dithiothreitol, at pH 8.5 and 22°C); Mus musculus [Rothacker 2008c]
- 0.227 mM for NAD+ (in 100 mM Na2HPO4/NaH2PO4 buffer, 1 mM dithiothreitol, at pH 8.5 and 22°C); Mus musculus [Rothacker 2008c]
- 0.227 mM for NAD+ (pH and temperature not specified in the publication); Mus musculus [Kim 2011]
- 0.241 mM for benzaldehyde; Ctenocephalides felis [Rothacker 2008b]
- 0.287 mM for 3-Nitrobenzaldehyde (in 100 mM Na2HPO4/NaH2PO4 buffer, 1 mM dithiothreitol, at pH 8.5 and 22°C); Mus musculus [Rothacker 2008c]
- 0.3 mM for 2,5-dioxopentanoate (pH 6.5, 70°C, cofactor NAD+); Saccharolobus solfataricus [Esser 2013]
- 0.31 mM for NAD+; Sus scrofa [Blaner 1980]
- 0.323 mM for n-Butanal (in 100 mM Na2HPO4/NaH2PO4 buffer, 1 mM dithiothreitol, at pH 8.5 and 22°C); Rhipicephalus microplus [Rothacker 2008c]
- 0.348 mM for NAD+; Lucilia cuprina [Rothacker 2008b]
- 0.552 mM for NADP+; Lucilia cuprina [Rothacker 2008b]
- 0.58 mM for propionaldehyde; Homo sapiens [Ryzlak 1988]
- 0.616 mM for NADP+ (in 100 mM Na2HPO4/NaH2PO4 buffer, 1 mM dithiothreitol, at pH 8.5 and 22°C); Mus musculus [Rothacker 2008c]
- 0.62 mM for succinate semialdehyde (mutant enzyme R166E, at 37°C, in 40 mM sodium phosphate, pH 7.4); Rattus norvegicus [Swenby 2009]
- 0.85 mM for propionaldehyde; Lumbricus rubellus [Koh 1994]
- 0.875 mM for acetaldehyde; Homo sapiens [Ryzlak 1988]
- 0.9 mM for acetaldehyde; Lumbricus rubellus [Koh 1994]
- 1.13 mM for succinate semialdehyde (mutant enzyme R166H, at 37°C, in 40 mM sodium phosphate, pH 7.4); Rattus norvegicus [Swenby 2009]
- 1.2 mM for NADP+; Drosophila melanogaster [Rothacker 2008a]

References:
[Friedrich 1979] Friedrich, B.; Magasanik, B. Enzymes of agmatine degradation and the control of their synthesis in Klebsiella aerogenes (1979), J. Bacteriol., 137, 1127-1133.
[Tokunaga 1976] Tokunaga, M.; Nakano, Y.; Kitaoka, S. Separation and properties of the NAD-linked and NADP-linked isozymes of succinic semialdehyde dehydrogenase in Euglena gracilis z (1976), Biochim. Biophys. Acta, 429, 55-62.
[Choi 2001] Choi, S.Y.; Bahn, J.H.; Lee, B.R.; Jeon, S.G.; Jang, J.S.; Kim, C.K.; Jin, L.H.; Kim, K.H.; Park, J.S.; Park, J.; Cho, S.W. Brain succinic semialdehyde dehydrogenase: identification of reactive lysyl residues labeled with pyridoxal-5'-phosphate (2001), J. Neurochem., 76, 919-925.
[Satya Narayan 1989] Satya Narayan, V.; Madhusudanan Nair, P. Potato tuber succinate semialdehyde dehydrogenase: purification and characterization (1989), Arch. Biochem. Biophys., 275, 469-477.
[Yamaura 1988] Yamaura, I.; Matsumoto, T.; Funatsu, M.; Shinohara, T. Purification and some properties of succinic semialdehyde dehydrogenase from barley seeds (1988), Agric. Biol. Chem., 52, 2929-2930.
[Ryzlak 1988] Ryzlak, M.T.; Pietruszko, R. Human brain high Km aldehyde dehydrogenase: purification, characterization, and identification as NAD+-dependent succinic semialdehyde dehydrogenase (1988), Arch. Biochem. Biophys., 266, 386-396.
[Ferrer 1988] Ferrer, E.; Cooper, R.A. a single succinic semialdehyde dehydrogenase is involved in 4-hydroxyphenylacetate and 4-aminobutyrate catabolism in Klebsiella pneumoniae M5a1 (1988), FEMS Microbiol. Lett., 52, 161-164.
[Marek 1988] Marek, L.E.; Henson, J.M. Cloning and expression of the Escherichia coli K-12 sad gene (1988), J. Bacteriol., 170, 991-994.
[Sims 1986] Sims, G.K.; Sommers, L.E.; Konopka, A. Degradation of pyridine by Micrococcus luteus isolated from soil (1986), Appl. Environ. Microbiol., 51, 963-968.
[Hearl 1984] Hearl, W.G.; Churchich, J.E. Interactions between 4-aminobutyrate aminotransferase and succinic semialdehyde dehydrogenase, two mitochondrial enzymes (1984), J. Biol. Chem., 259, 11459-11463.
[Galleschi 1983] Galleschi, L.; Nocchi, C.; Floris, C.; Bedini, G.; Anguillesi, M.C.; Grilli, I. Succinic semialdehyde dehydrogenase in higher plants: purification and properties of the enzyme from Triticum durum embryos (1983), Biochem. Physiol. Pflanz., 178, 645-651.
[Rivett 1981] Rivett, A.J.; Tipton, K.F. Kinetic studies with rat-brain succinic-semialdehyde dehydrogenase (1981), Eur. J. Biochem., 117, 187-193.
[Donnelly 1981] Donnelly, M.I.; Cooper, R.A. Two succinic semialdehyde dehydrogenases are induced when Escherichia coli K-12 is grown on gamma-aminobutyrate (1981), J. Bacteriol., 145, 1425-1427.
[Blaner 1980] Blaner, W.S.; Churchich, J.E. The binding of NADH to succinic semialdehyde dehydrogenase (1980), Eur. J. Biochem., 109, 431-437.
[Lai 1979] Lai, J.C.K.; Clark, J.B. Preparation of synaptic and nonsynaptic mitochondria from mammalian brain (1979), Methods Enzymol., 55, 51-60.
[Blaner 1979] Blaner, W.S.; Churchich, J. Succinic semialdehyde dehydrogenase. Reactivity of lysyl residues (1979), J. Biol. Chem., 254, 1794-1798.
[Galleschi 1978] Galleschi, L.; Tozzi, M.G.; Cozzani, I.; Floris, C. Succinic semialdehyde dehydrogenase of wheat grain (1978), Planta, 142, 175-180.
[Cash 1978] Cash, C.D.; Maitre, M.; Ossola, L.; Mandel, P. Purification and properties of two succinate semialdehyde dehydrogenases from human brain (1978), Biochim. Biophys. Acta, 524, 26-36.
[Cash 1977] Cash, C.; Ciesielski, L.; Maitre, M.; Mandel, P. Purification and properties of rat brain succinic semialdehyde dehydrogenase (1977), Biochimie, 59, 257-268.
[Callewaert 1973] Callewaert, D.M.; Rosemblatt, M.S.; Suzuki, K.; Tchen, T.T. Succinic semialdehyde dehydrogenase from a Pseudomonas species. I. Purification and chemical properties (1973), J. Biol. Chem., 248, 6009-6013.
[Rosemblatt 1973] Rosemblatt, M.S.; Callewaert, D.M.; Tchen, T.T. Succinic semialdehyde dehydrogenase from a Pseudomonas species. II. Physical and immunochemical properties of the enzyme (1973), J. Biol. Chem., 248, 6014-6018.
[Kumar 1998] Kumar, S.; Punekar, N.S. Inhibition of succinic semialdehyde dehydrogenase by N-formylglycine (1998), J. Enzyme Inhib., 13, 369-376.
[Albers 1961] Albers, R.W.; Koval, G.J. Succinic semialdehyde dehydrogenase: purification and properties of the enzyme from monkey brain (1961), Biochim. Biophys. Acta, 52, 29-35.
[Koh 1994] Koh, Y.S.; Joo, C.N.; Choi, S.Y.; Kim, D.S. Purification and properties of succinic semialdehyde dehydrogenase from Lumbricus rubellus (1994), Korean Biochem. J., 27, 75-79.
[Chambliss 1995a] Chambliss, K.L.; Caudle, D.L.; Hinson, D.D.; Moomaw, C.R.; Slaughter, C.A.; Jakobs, C.; Gibson, K.M. Molecular cloning of the mature NAD(+)-dependent succinic semialdehyde dehydrogenase from rat and human. cDNA isolation, evolutionary homology, and tissue expression (1995), J. Biol. Chem., 270, 461-467.
[Busch 1999] Busch, K.B.; Fromm, H. Plant succinic semialdehyde dehydrogenase. Cloning, purification, localization in mitochondria, and regulation by adenine nucleotides (1999), Plant Physiol., 121, 589-597.
[Chambliss 1995b] Chambliss, K.L.; Zhang, Y.A.; Rossier, E.; Vollmer, B.; Gibson, K.M. Enzymatic and immunologic identification of succinic semialdehyde dehydrogenase in rat and human neural and nonneural tissues (1995), J. Neurochem., 65, 851-855.
[Nguyen 2003] Nguyen, E.; Picklo, M.J., Sr. Inhibition of succinic semialdehyde dehydrogenase activity by alkenal products of lipid peroxidation (2003), Biochim. Biophys. Acta, 1637, 107-112.
[Lee 2004] Lee, B.R.; Kim, D.W.; Hong, J.W.; Eum, W.S.; Choi, H.S.; Choi, S.H.; Kim, S.Y.; An, J.J.; Ahn, J.Y.; Kwon, O.S.; Kang, T.C.; Won, M.H.; Cho, S.W.; Lee, K.S.; Park, J.; Choi, S.Y. Brain succinic semialdehyde dehydrogenase. Reactions of sulfhydryl residues connected with catalytic activity (2004), Eur. J. Biochem., 271, 4903-4908.
[Murphy 2003] Murphy, T.C.; Amarnath, V.; Gibson, K.M.; Picklo, M.J., Sr. Oxidation of 4-hydroxy-2-nonenal by succinic semialdehyde dehydrogenase (ALDH5A) (2003), J. Neurochem., 86, 298-305.
[Blasi 2002] Blasi, P.; Boyl, P.P.; Ledda, M.; Novelletto, A.; Gibson, K.M.; Jakobs, C.; Hogema, B.; Akaboshi, S.; Loreni, F.; Malaspina, P. Structure of human succinic semialdehyde dehydrogenase gene: identification of promoter region and alternatively processed isoforms (2002), Mol. Genet. Metab., 76, 348-362.
[Bouche 2003] Bouche, N.; Fait, A.; Bouchez, D.; Moller, S.G.; Fromm, H. Mitochondrial succinic-semialdehyde dehydrogenase of the gamma-aminobutyrate shunt is required to restrict levels of reactive oxygen intermediates in plants (2003), Proc. Natl. Acad. Sci. USA, 100, 6843-6848.
[Watanabe 2006] Watanabe, S.; Kodaki, T.; Makino, K. A novel alpha-ketoglutaric semialdehyde dehydrogenase: evolutionary insight into an alternative pathway of bacterial L-arabinose metabolism (2006), J. Biol. Chem., 281, 28876-28888.
[Kang 2005] Kang, J.H.; Park, Y.B.; Huh, T.L.; Lee, W.H.; Choi, M.S.; Kwon, O.S. High-level expression and characterization of the recombinant enzyme, and tissue distribution of human succinic semialdehyde dehydrogenase (2005), Protein Expr. Purif., 44, 16-22.
[Marchitti 2007] Marchitti, S.A.; Deitrich, R.A.; Vasiliou, V. Neurotoxicity and metabolism of the catecholamine-derived 3,4-dihydroxyphenylacetaldehyde and 3,4-dihydroxyphenylglycolaldehyde: the role of aldehyde dehydrogenase (2007), Pharmacol. Rev., 59, 125-150.
[Leone 2007] Leone, O.; Blasi, P.; Palmerio, F.; Kozlov, A.I.; Malaspina, P.; Novelletto, A. A human derived SSADH coding variant is replacing the ancestral allele shared with primates (2007), Ann. Hum. Biol., 33, 593-603.
[Rothacker 2008a] Rothacker, B.; Ilg, T. Functional characterization of a Drosophila melanogaster succinic semialdehyde dehydrogenase and a non-specific aldehyde dehydrogenase (2008), Insect Biochem. Mol. Biol., 38, 354-366.
[Rothacker 2008b] Rothacker, B.; Werr, M.; Ilg, T. Molecular cloning, partial genomic structure and functional characterization of succinic semialdehyde dehydrogenase genes from the parasitic insects Lucilia cuprina and Ctenocephalides felis (2008), Insect Mol. Biol., 17, 279-291.
[Fuhrer 2007] Fuhrer, T.; Chen, L.; Sauer, U.; Vitkup, D. Computational prediction and experimental verification of the gene encoding the NAD+/NADP+-dependent succinate semialdehyde dehydrogenase in Escherichia coli (2007), J. Bacteriol., 189, 8073-8078.
[Sauer 2007] Sauer, S.W.; Koelker, S.; Hoffmann, G.F.; Ten Brink, H.J.; Jakobs, C.; Gibson, K.M.; Okun, J.G. Enzymatic and metabolic evidence for a region specific mitochondrial dysfunction in brains of murine succinic semialdehyde dehydrogenase deficiency (Aldh5a1-/- mice) (2007), Neurochem. Int., 50, 653-659.
[Jansen 2008] Jansen, E.E.; Struys, E.; Jakobs, C.; Hager, E.; Snead, O.C.; Gibson, K.M. Neurotransmitter alterations in embryonic succinate semialdehyde dehydrogenase (SSADH) deficiency suggest a heightened excitatory state during development (2008), BMC Dev. Biol., 8, 112.
[Swenby 2009] Swenby, N.P.; Picklo, M.J. The conserved R166 residue of ALDH5A (succinic semialdehyde dehydrogenase) has multiple functional roles (2009), Chem. Biol. Interact., 178, 70-74.
[Malaspina 2009] Malaspina, P.; Picklo, M.J.; Jakobs, C.; Snead, O.C.; Gibson, K.M. Comparative genomics of aldehyde dehydrogenase 5a1 (succinate semialdehyde dehydrogenase) and accumulation of gamma-hydroxybutyrate associated with its deficiency (2009), Hum. Genomics, 3, 106-120.
[Pearl 2009a] Pearl, P.L.; Gibson, K.M.; Cortez, M.A.; Wu, Y.; Carter Snead, O.; Knerr, I.; Forester, K.; Pettiford, J.M.; Jakobs, C.; Theodore, W.H. Succinic semialdehyde dehydrogenase deficiency: lessons from mice and men (2009), J. Inherit. Metab. Dis., 32, 343-352.
[Rothacker 2008c] Rothacker, B.; Werr, M.; Ilg, T. Succinic semialdehyde dehydrogenase from the parasitic cattle tick Rhipicephalus microplus: gene identification, biochemical characterization and comparison with the mouse ortholog (2008), Mol. Biochem. Parasitol., 161, 32-43.
[Ludewig 2008] Ludewig, F.; Hueser, A.; Fromm, H.; Beauclair, L.; Bouche, N. Mutants of GABA transaminase (POP2) suppress the severe phenotype of succinic semialdehyde dehydrogenase (ssadh) mutants in Arabidopsis (2008), PLoS ONE, 3, e3383.
[Cozzani 1980] Cozzani, I.; Fazio, A.M.; Felici, E.; Barletta, G. Separation and characterization of NAD- and NADP-specific succinate-semialdehyde dehydrogenase from Escherichia coli K-12 3300 (1980), Biochim. Biophys. Acta, 613, 309-317.
[Langendorf 2010] Langendorf, C.G.; Key, T.L.; Fenalti, G.; Kan, W.T.; Buckle, A.M.; Caradoc-Davies, T.; Tuck, K.L.; Law, R.H.; Whisstock, J.C. The X-ray crystal structure of Escherichia coli succinic semialdehyde dehydrogenase; structural insights into NADP+/enzyme interactions (2010), PLoS One, 5, e9280.
[Kim 2011] Kim, K.J.; Pearl, P.; Jensen, K.; Snead, O.C.; Malaspina, P.; Jakobs, C.; Gibson, K.M. Succinic semialdehyde dehydrogenase (SSADH): biochemical-molecular-clinical disease mechanisms, redox regulation and functional significance (2011), Antioxid. Redox Signal., 15, 691-718.
[Esser 2013] Esser, D.; Kouril, T.; Talfournier, F.; Polkowska, J.; Schrader, T.; Bräsen, C.; Siebers, B. Unraveling the function of paralogs of the aldehyde dehydrogenase super family from Sulfolobus solfataricus (2013), Extremophiles, 17, 205-216.
[Puettmann 2013] Puettmann, L.; Stehr, H.; Garshasbi, M.; Hu, H.; Kahrizi, K.; Lipkowitz, B.; Jamali, P.; Tzschach, A.; Najmabadi, H.; Ropers, H.H.; Musante, L.; Kuss, A.W. A novel ALDH5A1 mutation is associated with succinic semialdehyde dehydrogenase deficiency and severe intellectual disability in an Iranian family (2013), Am. J. Med. Genet. A, 161A, 1915-1922 .
[Kumar 2015] Kumar, S.; Kumar, S.; Punekar, N.S. Characterization of succinic semialdehyde dehydrogenase from Aspergillus niger (2015), Indian J. Exp. Biol., 53, 67-74 .
[Tamazian 2015] Tamazian, G.; Ho Chang, J.; Knyazev, S.; Stepanov, E.; Kim, K.J.; Porozov, Y. Modeling conformational redox-switch modulation of human succinic semialdehyde dehydrogenase (2015), Proteins, 83, 2217-2229 .
[Hujber 2018] Hujber, Z.; Horvath, G.; Petoevari, G.; Krencz, I.; Danko, T.; Meszaros, K.; Rajnai, H.; Szoboszlai, N.; Leenders, W.P.J.; Jeney, A.; Tretter, L.; Sebestyen, A. GABA, glutamine, glutamate oxidation and succinic semialdehyde dehydrogenase expression in human gliomas (2018), J. Exp. Clin. Cancer Res., 37, 271 .
[Brown 2019] Brown, M.N.; Walters, D.C.; Schmidt, M.A.; Hill, J.; McConnell, A.; Jansen, E.E.W.; Salomons, G.S.; Arning, E.; Bottiglieri, T.; Gibson, K.M.; Roullet, J.B. Maternal glutamine supplementation in murine succinic semialdehyde dehydrogenase deficiency, a disorder of gamma-aminobutyric acid metabolism (2019), J. Inherit. Metab. Dis., 42, 1030-1039 .